# Porphyrin and chlorophyll metabolism (ec00860)

Organism: Escherichia coli K-12 MG1655
Source: ECMDB

## Reactions of these enzymes among the pathway's metabolites
1. adenosylcobalamin 5'-phosphate + Water => Adenosylcobalamin + Phosphate; enzyme: Alpha-ribazole phosphatase (cobC)
2. Oxygen + 4 Fe2+ + 4 Hydrogen ion <=> 4 Fe3+ + 2 Water; enzyme: Bacterioferritin (bfr)
3. Cobinamide + Adenosine triphosphate => Adenosyl cobinamide + Triphosphate; enzyme: Cob(I)yrinic acid a,c-diamide adenosyltransferase (btuR)
4. Cob(I)yrinate a,c diamide + Adenosine triphosphate <=> Adenosyl cobyrinate a,c diamide + Triphosphate; enzyme: Cob(I)yrinic acid a,c-diamide adenosyltransferase (btuR)
5. 2 Cob(II)alamin + NAD => 2 Aquacobalamin + NADH (PMID 22102590); enzyme: NAD(P)H-flavin reductase (fre)

## Proteins
Alpha-ribazole phosphatase (cobC, b0638, P52086); Bacterioferritin (bfr, b3336, P0ABD3); Beta-glucuronidase (uidA, b1617, P05804); Bifunctional adenosylcobalamin biosynthesis protein cobU (cobU, b1993, P0AE76); Cob(I)yrinic acid a,c-diamide adenosyltransferase (btuR, b1270, P0A9H5); Cobalamin synthase (cobS, b1992, P36561); Coproporphyrinogen-III oxidase, aerobic (hemF, b2436, P36553); Delta-aminolevulinic acid dehydratase (hemB, b0369, P0ACB2); Ethanolamine utilization cobalamin adenosyltransferase (eutT, b2459, P65643); FMN reductase (ssuE, b0937, P80644); Ferrochelatase (hemH, b0475, P23871); Glutamate-1-semialdehyde 2,1-aminomutase (hemL, b0154, P23893); Glutamyl-tRNA reductase (hemA, b1210, P0A6X1); Glutamyl-tRNA synthetase (gltX, b2400, P04805); NAD(P)H-flavin reductase (fre, b3844, P0AEN1); Nicotinate-nucleotide--dimethylbenzimidazole phosphoribosyltransferase (cobT, b1991, P36562); Oxygen-independent coproporphyrinogen-III oxidase (hemN, b3867, P32131); Oxygen-independent coproporphyrinogen-III oxidase-like protein yggW (yggW, b2955, P52062); Porphobilinogen deaminase (hemC, b3805, P06983); Protoporphyrinogen oxidase (hemG, b3850, P0ACB4); Putative uroporphyrinogen-III C-methyltransferase (hemX, b3803, P09127); Siroheme synthase (cysG, b3368, P0AEA8); Uroporphyrinogen decarboxylase (hemE, b3997, P29680); Uroporphyrinogen-III synthase (hemD, b3804, P09126)

## Metabolites
(S)-4-Amino-5-oxopentanoate; 5'-Deoxyadenosine; 5-Aminolevulinic acid; ADP; Adenosine monophosphate; Adenosine triphosphate; Adenosyl cobinamide; Adenosyl cobinamide phosphate; Adenosyl cobyrinate a,c diamide; Adenosylcobalamin; Adenosylcobalamin 5'-phosphate; Adenosylcobinamide-GDP; Ammonia; Aquacobalamin; Bilirubin diglucuronide; Carbon dioxide; Cob(I)alamin; Cob(I)yrinate a,c diamide; Cob(II)alamin; Cobinamide; Coproporphyrin III; Coproporphyrinogen I; Coproporphyrinogen III; D-Glucuronic acid; D-Urobilinogen; Dimethylbenzimidazole; FMNH; Fe2+; Fe3+; Flavin Mononucleotide; Glycine; Guanosine diphosphate; Guanosine monophosphate; Guanosine triphosphate; Heme; Heme O; Hydrogen ion; Hydrogen peroxide; Hydroxymethylbilane; L-Glutamate; L-Glutamyl-tRNA(Glu); L-Methionine; L-Threonine; Maltotriose; Menaquinol 6; Menaquinone; N1-(5-Phospho-a-D-ribosyl)-5,6-dimethylbenzimidazole; N1-(alpha-D-ribosyl)-5,6-dimethyl-benzimidazole; NAD; NADH; NADP; NADPH; Nicotinamide ribotide; Nicotinic acid; Oxygen; Porphobilinogen; Precorrin 2; Precorrin-1; Protoporphyrin IX; Protoporphyrinogen IX; Pyrophosphate; S-Adenosylhomocysteine; S-Adenosylmethionine; Siroheme; Sirohydrochlorin; Triphosphate; Uroporphyrin III; Uroporphyrinogen I; Uroporphyrinogen III; Water; beta-D-Glucuronoside